L-arginine biosynthesis in Chloroflexus aurantiacus (strain ATCC 29366 / DSM 635 / J-10-fl)

Class: Amino-acid biosynthesis

Sub-pathway: L-arginine from L-ornithine and carbamoyl phosphate
Step 3 of 3: Argininosuccinate lyase, gene argH (Caur_3348), UniProt A9WJR8, EC 4.3.2.1
  2-(N(omega)-L-arginino)succinate = fumarate + L-arginine [RHEA:24020]
  Location: Cytoplasm
  Evidence for the pathway: by sequence model

Sub-pathway: N(2)-acetyl-L-ornithine from L-glutamate
Step 2 of 4: Acetylglutamate kinase, gene argB (Caur_3407), UniProt A9WKG4, EC 2.7.2.8
  N-acetyl-L-glutamate + ATP = N-acetyl-L-glutamyl 5-phosphate + ADP [RHEA:14629]
  Location: Cytoplasm
  Evidence for the pathway: by sequence model
